Type: synthetic organic

Targets:
BCL2 apoptosis regulator [BCL2] (antagonist, non-selective; pKi 9.0; human; PMID 18841882)
Bcl-2-like 1 [BCL2L1] (antagonist, non-selective; pKi 9.0; human; PMID 18841882)

Ligand: navitoclax